Organism: Pseudomonas aeruginosa PAO1
Source: PAMDB

Proteins
(3R)-hydroxymyristoyl-[acyl-carrier-protein] dehydratase (fabZ, PA3645); 3-hydroxydecanoyl-[acyl-carrier-protein] dehydratase (fabA, PA1610); 3-oxoacyl-[acyl-carrier-protein] reductase (fabG, PA2967); 3-oxoacyl-[acyl-carrier-protein] synthase 1 (fabB, PA1609); 3-oxoacyl-[acyl-carrier-protein] synthase 2 (fabF, PA2965); Acetyl-coenzyme A carboxylase carboxyl transferase subunit alpha (accA, PA3639); Acetyl-coenzyme A carboxylase carboxyl transferase subunit beta (accD, PA3112); Biotin carboxyl carrier protein of acetyl-CoA carboxylase (accB, PA4847); Biotin carboxylase (accC, PA4848); Enoyl-[acyl-carrier-protein] reductase [NADH] (fabI, PA1806); Long-chain-fatty-acid--CoA ligase (fadD, PA3299); Malonyl CoA-acyl carrier protein transacylase (fabD, PA2968)

Metabolites
ADP; Acetyl-CoA; Adenosine monophosphate; Adenosine triphosphate; Caprylic acid; Carbon dioxide; Coenzyme A; Hydrogen carbonate; Hydrogen ion; Malonyl-CoA; NAD; NADH; NADP; NADPH; Palmitic acid; Phosphate; Pyrophosphate; Water

Pathway: Fatty acid biosynthesis (PW000900, pae00061)